HSD17B2 (Homo sapiens): relations recorded in Comparative Toxicogenomics Database
Gene-to-gene relations here were derived automatically, often by joining two papers through a shared chemical. They need not mean that one gene acts on the other.

HSD17B2 catalyses a step that follows the step catalysed by AKR1C3 [PMID 16054388, 19010312, 20036328]; ALPP [PMID 1495895, 16054388]; CGB3 [PMID 16054388, 19541795, 20667998, 21427060, 22429990]; CGB5 [PMID 16054388, 19541795, 20667998, 21427060, 22429990]; CGB8 [PMID 16054388, 19541795, 20667998, 21427060, 22429990]; COMT [PMID 15377160, 16397246]; CYP11B2 [PMID 12783697, 16054388]; CYP17A1 [PMID 7578007, 8099587, 10049998, 12915666, 15562394, 15640159 and 7 more]; CYP19A1 [PMID 4370479, 9435150, 11940569, 12568797, 16024248, 16030167 and 5 more]; CYP1A1 [PMID 9706865, 16397246]; CYP2C19 [PMID 9714305, 16054388]; CYP3A7 [PMID 15985487, 16054388]; FSHB [PMID 15070871, 16054388, 17028438, 18535249, 29273543]; HSD17B1 [PMID 16054388, 18855374]; HSD17B12 [PMID 16054388, 16166196, 17280614, 17641292]; HSD17B3 [PMID 16054388, 17071532, 17158782]; HSD17B4 [PMID 16054388]; HSD17B7 [PMID 16054388]; HSD3B1 [PMID 11940569, 16054388]; IGF2 [PMID 16054388, 24055520]; IL6 [PMID 16054388]; SHBG [PMID 16054388, 16926255]; STS [PMID 2668275, 6957717, 8099587, 16054388]; TGFB1 [PMID 16054388, 18635743]; TNF [PMID 16030167, 16054388].
HSD17B2 catalyses a step that precedes the step catalysed by ABCB1 [PMID 15290871, 16054388, 18855374]; ABCC3 [PMID 16054388, 35066093]; AKR1C3 [PMID 16054388, 17950253, 18855374, 19010312, 20036328]; AKR1D1 [PMID 16054388, 30928400]; ALPP [PMID 1495895, 16054388]; CGB3 [PMID 16054388, 18855374, 22429990]; CGB5 [PMID 16054388, 18855374, 22429990]; CGB8 [PMID 16054388, 18855374, 22429990]; COMT [PMID 16054388, 22285433]; CYP11B2 [PMID 12783697, 16054388]; CYP19A1 [PMID 4370479, 9435150, 11940569, 12568797, 12628686, 16024248 and 12 more]; CYP1A1 [PMID 10910964, 11186135, 15142886, 15377160, 15507517, 15805301 and 4 more]; CYP1A2 [PMID 8099587, 9380738, 10910964, 15961252, 16054388, 16790556]; CYP1B1 [PMID 1449532, 8099587, 8910454, 9380738, 10910964, 11074351 and 11 more]; CYP2C19 [PMID 9714305, 16054388, 18855374]; CYP3A4 [PMID 1449532, 2271712, 8099587, 8910454, 9047321, 9380738 and 5 more]; CYP3A5 [PMID 15845858, 16054388]; CYP3A7 [PMID 2722762, 8099587, 9380738, 15579107, 15845858, 15937338 and 3 more]; CYP7B1 [PMID 10588945, 16054388]; DHRS11 [PMID 16054388, 30926317]; DHRS3 [PMID 16054388, 25451588]; DHRS7 [PMID 16054388, 24246760]; FLG [PMID 16054388, 30245359]; FSHB [PMID 15781295, 16054388, 17028438, 18401014, 18535249, 18635743 and 7 more]; GSTA2 [PMID 15077012, 16054388].
HSD17B2 catalyses a step that precedes the step catalysed by HADH [PMID 10600649, 16054388]; HSD17B1 [PMID 16054388, 18855374]; HSD17B12 [PMID 16054388, 16166196, 17280614, 17641292, 18855374]; HSD17B3 [PMID 16054388, 17071532, 17158782]; HSD17B4 [PMID 16054388, 18855374]; HSD17B7 [PMID 16054388, 18855374]; HSD3B1 [PMID 15261307, 16054388]; IGF2 [PMID 16054388, 18855374, 24055520]; PAEP [PMID 16054388, 17649829]; PRL [PMID 2948424, 16054388]; SULT1A1 [PMID 11181495, 16054388, 16517757, 17433394]; SULT1A3 [PMID 11181495, 16054388]; SULT1E1 [PMID 8185618, 11301044, 11940569, 16054388, 18161906, 19646966 and 1 more]; SULT2A1 [PMID 10623578, 10752640, 14570759, 16054388, 19646966, 20102295 and 4 more]; SULT2B1 [PMID 9799594, 16054388]; TGFB1 [PMID 16054388, 18635743, 18855374]; UGT1A1 [PMID 15117964, 15472229, 15593333, 15769885, 16051636, 16054388 and 6 more]; UGT1A10 [PMID 8099587, 9295054, 11300766, 15117964, 15472229, 16054388]; UGT1A3 [PMID 15117964, 15472229, 16054388, 30776358]; UGT1A7 [PMID 15117964, 15502008, 16054388]; UGT1A8 [PMID 15117964, 15472229, 16054388, 17898154]; UGT1A9 [PMID 15472229, 16054388]; UGT2B7 [PMID 15472229, 16051636, 16054388, 17898154].
HSD17B2 changes the state of ABCG5 [PMID 16054388, 17055487]; ABCG8 [PMID 16054388, 17055487]; ACYP1 [PMID 16054388, 27156127]; ADORA1 [PMID 16054388, 19698761]; AGR2 [PMID 16054388, 20531310]; AGT [PMID 16054388, 19698761]; AHR [PMID 15026081, 16054388, 16489025, 16675542, 20436506, 20631324 and 3 more]; AICDA [PMID 16054388, 19139166]; AKT1 [PMID 16054388, 19435893]; APP [PMID 12182891, 16054388]; AR [PMID 12676605, 12730620, 14565775, 14751673, 15336702, 15597887 and 14 more]; ARF6 [PMID 16054388, 27156127]; ARNT [PMID 16054388, 16675542, 22071320, 22235307, 24299737]; ATP4A [PMID 16054388, 27156127]; BECN1 [PMID 16054388, 21034808]; BID [PMID 12574206, 16054388, 16413991, 19095654, 31278978]; BLOC1S1 [PMID 16054388, 29389661, 32088792]; BRCA1 [PMID 16054388, 16417649, 16489025, 20631324]; BRD8 [PMID 16054388, 29389661, 32088792]; BTRC [PMID 16054388, 26990689]; C2CD3 [PMID 16054388, 27156127]; CACNA1E [PMID 16054388, 23197648]; CACNB3 [PMID 16054388, 23197648]; CAD [PMID 16054388, 16675542]; CAPN1 [PMID 16054388, 24440569].
HSD17B2 changes the state of CARM1 [PMID 16054388, 20360387]; CASP3 [PMID 15615701, 16054388, 19095654, 19347870, 21732360, 24954032 and 2 more]; CASP9 [PMID 16054388, 33484789]; CATSPERE [PMID 16054388, 27156127]; CBX3 [PMID 16054388, 27156127]; CCDC158 [PMID 16054388, 27156127]; CCDC47 [PMID 16054388, 27156127]; CCL2 [PMID 10614622, 16054388]; CCN5 [PMID 16054388, 29389661]; CCND1 [PMID 9705214, 16054388, 19838210]; CCNE1 [PMID 16054388, 23624423]; CCNG2 [PMID 16054388, 22596188]; CD58 [PMID 16054388, 27156127]; CDC14A [PMID 16054388, 27156127]; CDK2 [PMID 9705214, 16054388]; CDK4 [PMID 9705214, 16054388]; CDKN1A [PMID 9705214, 16054388, 20696891, 23684557]; CEBPB [PMID 16054388, 17395694]; CHD9 [PMID 16054388, 29389661]; CHRNA3 [PMID 11711029, 16054388]; CHRNA4 [PMID 11517245, 16054388]; CHRNB2 [PMID 11517245, 16054388]; CHRNB4 [PMID 11711029, 16054388]; CNOT1 [PMID 16054388, 29389661]; COG3 [PMID 16054388, 27156127].
HSD17B2 changes the state of COMT [PMID 16054388, 30684530]; CREBBP [PMID 16054388, 16417649, 17872375, 19620290, 19698761, 24771768 and 5 more]; CTNNB1 [PMID 16054388, 26990689, 27156127]; CTSD [PMID 2278856, 7498097, 7909315, 8384872, 8385571, 16054388 and 3 more]; CXCL12 [PMID 16054388, 20549624]; CXCL8 [PMID 16054388, 16517565, 19401270, 27239218]; CYC1 [PMID 16054388, 27156127]; CYP19A1 [PMID 11522339, 16039845, 16054388, 18855374]; CYP1A1 [PMID 15026081, 15837795, 15964790, 16054388, 16675542, 18855374 and 3 more]; CYP1A2 [PMID 16054388, 18855374, 27966929]; CYP1B1 [PMID 16054388, 18855374, 19563207, 22071320, 24299737, 27966929]; CYP2A6 [PMID 16054388, 17646279]; CYP2C9 [PMID 16054388, 21768169]; CYP3A4 [PMID 9047321, 16054388, 18855374, 27966929]; DEK [PMID 16054388, 23071688]; DHRS9 [PMID 16054388, 20404318]; DHX30 [PMID 16054388, 29389661]; DNAJA3 [PMID 16054388, 27156127]; DNAJB11 [PMID 16054388, 27156127]; DNMT1 [PMID 16054388, 20631324, 32986415]; DNMT3B [PMID 16054388, 30684530]; DYSF [PMID 16054388, 27156127]; E2F1 [PMID 16054388, 28880708]; EDN1 [PMID 16054388, 21795739]; EFHD2 [PMID 16054388, 27156127].
HSD17B2 changes the state of EFR3A [PMID 16054388, 27156127]; EGFR [PMID 16054388, 31468104]; EIF2S1 [PMID 16054388, 27156127]; ENAH [PMID 16054388, 27156127]; EP300 [PMID 16054388, 16489025, 23665804, 24771768, 25088689, 25725483 and 4 more]; ESR1 [PMID 8858116, 9048584, 9168004, 9391166, 9439733, 9460653 and 204 more]; ESR2 [PMID 8650195, 9492041, 10619402, 10964929, 11014220, 11258963 and 63 more]; ESRRG [PMID 16054388, 22935422]; EZH2 [PMID 16054388, 25088689]; FAS [PMID 16054388, 19139166]; FHL2 [PMID 15666801, 16054388]; FLNC [PMID 16054388, 27156127]; FLT1 [PMID 16054388, 19828145]; FOS [PMID 16054388, 17157789, 25969534]; FOXM1 [PMID 16054388, 20208560]; FOXO1 [PMID 16054388, 21768169]; G6PC1 [PMID 16054388, 21768169]; GH1 [PMID 15772906, 16054388]; GIPC1 [PMID 16054388, 27156127]; GLUD1 [PMID 16054388, 27156127]; GNA12 [PMID 16054388, 27156127]; GNAQ [PMID 16054388, 23665804, 27156127, 29389661, 32088792]; GNB3 [PMID 16054388, 27156127]; GNRH1 [PMID 10566683, 16054388]; GPC4 [PMID 16054388, 27156127].
HSD17B2 changes the state of GPER1 [PMID 16054388, 17088055, 21300668, 25616260, 28858478, 29790728]; GPS2 [PMID 16054388, 19858209]; GREB1 [PMID 16054388, 20068169, 20846786, 23019147, 23583297, 24299737 and 2 more]; GSK3B [PMID 16054388, 26990689]; GSN [PMID 16054388, 29389661]; H1-3 [PMID 16054388, 27156127]; H19 [PMID 16054388, 17962382]; HDAC1 [PMID 16054388, 16489025, 30684530]; HELZ2 [PMID 16054388, 29389661, 32088792]; HNF4A [PMID 16054388, 21768169]; HOXA10 [PMID 15236964, 15890768, 16054388]; HOXB9 [PMID 16054388, 27182052]; HOXC6 [PMID 16054388, 25725483]; HR [PMID 16054388, 29389661]; HSD11B1 [PMID 16054388, 25526675]; HSD17B10 [PMID 16054388, 27156127]; HSDL2 [PMID 16054388, 25526675]; HSF2 [PMID 16054388, 17395694]; HSPA7 [PMID 16054388, 27156127]; HSPB1 [PMID 11174852, 16054388, 19698761]; HSPB8 [PMID 16054388, 22071320, 31614463]; HSPH1 [PMID 16054388, 31614463]; HTR1A [PMID 16054388, 21990073]; IDH3A [PMID 16054388, 27156127]; IGF1 [PMID 15809018, 16054388, 17872375, 19920132].
HSD17B2 changes the state of IGF1R [PMID 16024245, 16054388, 19815064, 23094148]; IGF2 [PMID 16037384, 16054388]; IGFBP1 [PMID 16054388, 20085912]; IGFBP2 [PMID 15809018, 16054388]; IGFBP3 [PMID 15809018, 16054388, 16368782]; IL11 [PMID 16054388, 20074812]; IL12A [PMID 16054388, 20130130]; IL12B [PMID 16054388, 20130130]; IL1B [PMID 16054388, 16934544]; IL1RN [PMID 16054388, 16934544]; IL6 [PMID 12538720, 15528032, 15983630, 16054388, 17266178, 17532054 and 4 more]; ILK [PMID 16054388, 29389661, 32088792]; INF2 [PMID 16054388, 27156127]; INHBA [PMID 16054388, 17636213]; IRS1 [PMID 16054388, 19435893]; ITGB3BP [PMID 16054388, 29389661]; JMJD1C [PMID 16054388, 29389661]; JPT2 [PMID 16054388, 27156127]; JUN [PMID 16054388, 17088408, 17395694, 25969534]; JUND [PMID 16054388, 23019147]; KARS1 [PMID 16054388, 27156127]; KAT2B [PMID 16054388, 24771768]; KAT5 [PMID 16054388, 29389661, 32088792]; KHDRBS2 [PMID 16054388, 27156127]; KLK3 [PMID 15950459, 16054388].
HSD17B2 changes the state of KLRC1 [PMID 16054388, 17962382]; KLRC3 [PMID 16054388, 17395694]; KMT2B [PMID 16054388, 29389661]; KMT2C [PMID 16054388, 25088689, 25725483, 27182052]; KMT2D [PMID 16054388, 25088689, 32088792]; KRT19 [PMID 16054388, 20160136]; KRT28 [PMID 16054388, 27156127]; KRT33B [PMID 16054388, 27156127]; L1CAM-AS1 [PMID 16054388, 27156127]; LCN2 [PMID 16054388, 19698761]; LCOR [PMID 16054388, 23665804, 29389661, 32088792]; LHB [PMID 909588, 3299987, 16054388, 16614383, 17629525]; LHX4 [PMID 16054388, 31614463]; LLGL2 [PMID 16054388, 17962382]; LMNB2 [PMID 16054388, 27156127]; LRRFIP1 [PMID 16054388, 27156127]; MAGOH [PMID 16054388, 27156127]; MAP4K3 [PMID 16054388, 23019147]; MBD2 [PMID 16054388, 20631324, 30684530]; MED1 [PMID 15650019, 16054388, 29389661, 32088792]; MED25 [PMID 16054388, 27273787]; MEN1 [PMID 16054388, 29389661]; MGMT [PMID 16054388, 29389661]; MIR21 [PMID 16054388, 25969534]; MIR34B [PMID 16054388, 22113133].
HSD17B2 changes the state of MMP1 [PMID 16054388, 17157789]; MMP2 [PMID 16054388, 36142876]; MMP3 [PMID 16009159, 16054388]; MMP7 [PMID 16009159, 16054388]; MMP9 [PMID 16054388, 20951759]; MT-ATP6 [PMID 16054388, 21034808]; MTA1 [PMID 16054388, 29389661]; MYC [PMID 16054388, 17157789, 19698761, 23071688]; MYH10 [PMID 16054388, 16901965]; N4BP3 [PMID 16054388, 27156127]; NCOA1 [PMID 10964929, 15236964, 15650019, 16054388, 16489025, 16819505 and 13 more]; NCOA2 [PMID 10964929, 15084758, 16054388, 17395694, 17872375, 19838210 and 7 more]; NCOA3 [PMID 16054388, 17157789, 17395694, 17872375, 17910454, 18997820 and 10 more]; NCOA6 [PMID 16054388, 23665804, 29389661, 32088792]; NCOR1 [PMID 16054388, 17157789, 17872375, 19698761, 19858209, 20696891 and 3 more]; NCOR2 [PMID 16054388, 19698761]; NDUFS3 [PMID 16054388, 27156127]; NELFB [PMID 16054388, 23665804, 29389661, 32088792]; NEMF [PMID 16054388, 27156127]; NFKB1 [PMID 10614622, 16054388]; NFKBIB [PMID 16054388, 29389661, 32088792]; NKD1 [PMID 16054388, 17962382]; NMNAT1 [PMID 16054388, 24771768]; NOTCH1 [PMID 16054388, 19838210]; NR0B1 [PMID 16054388, 29389661, 32088792].
HSD17B2 changes the state of NR0B2 [PMID 16054388, 29389661, 32088792]; NR1I2 [PMID 15650019, 16054388, 16054614, 18855374, 21291553, 22223399 and 1 more]; NR1I3 [PMID 16054388, 21768169]; NR3C1 [PMID 16054388, 23183181]; NRBF2 [PMID 16054388, 29389661]; NRIP1 [PMID 16054388, 18855374, 22071320, 23383871, 23665804, 29389661 and 1 more]; NSD1 [PMID 16054388, 29389661, 32088792]; NTPCR [PMID 16054388, 27156127]; P2RX4 [PMID 16054388, 27156127]; PABPN1 [PMID 16054388, 27156127]; PAK6 [PMID 16054388, 29389661, 32088792]; PAPSS1 [PMID 16054388, 27156127]; PARP1 [PMID 16054388, 21732360, 21990073]; PCK1 [PMID 16054388, 21768169]; PDGFA [PMID 15866426, 16054388]; PDGFB [PMID 15866426, 16054388]; PDK3 [PMID 16054388, 27156127]; PELP1 [PMID 16054388, 23665804, 29389661, 32088792]; PGAM4 [PMID 16054388, 27156127]; PGR [PMID 7414049, 8812239, 16054388, 25752796]; PHB2 [PMID 16054388, 18997820]; PIAS1 [PMID 15666801, 16054388]; PLAT [PMID 3119194, 16054388]; PLEKHG3 [PMID 16054388, 27156127]; PNRC1 [PMID 16054388, 29389661, 32088792].
HSD17B2 changes the state of PNRC2 [PMID 16054388, 23665804]; POLR2A [PMID 16054388, 25725483, 27182052]; POU5F1 [PMID 16054388, 22132214, 27551335]; PPARA [PMID 16054388, 29134746]; PPARG [PMID 16054388, 33049310]; PPARGC1A [PMID 16054388, 29389661, 32088792]; PPARGC1B [PMID 16054388, 29389661]; PPRC1 [PMID 16054388, 23665804, 29389661, 32088792]; PRAME [PMID 16054388, 23665804, 29389661, 32088792]; PRKCE [PMID 16054388, 31614463]; PRL [PMID 3141044, 9112368, 10652244, 12030773, 15811834, 15950373 and 12 more]; PROX1 [PMID 16054388, 29389661, 32088792]; PSME3 [PMID 16054388, 27156127]; PTGS2 [PMID 16054388, 17872375]; PTHLH [PMID 9790998, 16054388]; PTK2 [PMID 9860891, 11335189, 11583108, 11875334, 12387416, 12402979 and 53 more]; PUF60 [PMID 16054388, 27156127]; RABEP1 [PMID 16054388, 27156127]; RB1 [PMID 16054388, 28880708]; RBBP7 [PMID 16054388, 27156127]; RBL2 [PMID 16054388, 29389661]; RCOR1 [PMID 16054388, 24771768]; RELA [PMID 10614622, 16054388, 24771768]; RFFL [PMID 16054388, 27156127]; RORA [PMID 16054388, 21359227].
HSD17B2 changes the state of SCAND1 [PMID 16054388, 32088792]; SEMG1 [PMID 16054388, 27156127]; SERPINB9 [PMID 14617632, 16054388]; SF1 [PMID 16054388, 27156127]; SHBG [PMID 15081833, 15556074, 16054388, 18855374, 25349334]; SHC1 [PMID 16024245, 16054388, 23094148]; SIN3A [PMID 16054388, 19620290]; SIRT1 [PMID 16054388, 24771768]; SIRT2 [PMID 16054388, 24771768]; SLC25A1 [PMID 16054388, 27156127]; SLC30A9 [PMID 16054388, 23665804, 29389661]; SMC4 [PMID 16054388, 27156127]; SMPDL3B [PMID 16054388, 27156127]; SMYD1 [PMID 16054388, 27156127]; SNRPF [PMID 16054388, 27156127]; SOCS3 [PMID 16054388, 16055089]; SORBS1 [PMID 16054388, 27156127]; SP1 [PMID 16054388, 16675542, 17088408, 23733894]; SPAG1 [PMID 16054388, 27156127]; SPATA13 [PMID 16054388, 17962382]; SPTB [PMID 16054388, 27156127]; SRA1 [PMID 16054388, 34499926]; SRC [PMID 16054388, 31468104]; SRPRB [PMID 16054388, 27156127]; STUB1 [PMID 16037132, 16054388].
HSD17B2 changes the state of SULT1E1 [PMID 16054388, 23959441]; SULT2A1 [PMID 16054388, 24059442]; TFF1 [PMID 8168101, 14617632, 16054388, 16972788, 17157789, 17872378 and 10 more]; TFF2 [PMID 16054388, 20696891]; TGFB1 [PMID 16054388, 16403803]; TGFB1I1 [PMID 16054388, 29389661]; THEM6 [PMID 16054388, 27156127]; THRAP3 [PMID 16054388, 27156127]; THRB [PMID 16054388, 18855374, 33049310]; TMEM121B [PMID 16054388, 17962382, 20404318]; TMEM205 [PMID 16054388, 27156127]; TNF [PMID 15866426, 16054388, 27239218, 32328699]; TOMM70 [PMID 16054388, 27156127]; TP53 [PMID 16054388, 22113133]; TRAF6 [PMID 16054388, 29625166]; TRERF1 [PMID 16054388, 29389661]; TRIM2 [PMID 16054388, 27156127]; TRIM24 [PMID 16054388, 32088792]; TRIP4 [PMID 16054388, 32088792]; TRRAP [PMID 16054388, 23665804, 32088792]; TSC22D3 [PMID 16054388, 23183181]; TSFM [PMID 16054388, 27156127]; TSKU [PMID 16054388, 22071320]; TTF1 [PMID 16054388, 19698761]; TUBB2A [PMID 16054388, 27156127].
HSD17B2 changes the state of TXNRD1 [PMID 16054388, 23665804, 29389661, 32088792]; UBE2I [PMID 15666801, 16054388]; UBE3A [PMID 16054388, 23665804, 29389661]; VDR [PMID 16054388, 17088408]; VEGFA [PMID 16054388, 17289903, 18252963, 19828145, 30851587]; VIM [PMID 16054388, 27156127]; WIPI1 [PMID 16054388, 29389661, 32088792]; WWC1 [PMID 16054388, 31614463]; XBP1 [PMID 16054388, 20068169, 25721606]; ZNHIT3 [PMID 16054388, 29389661, 32088792].
HSD17B2 controls consumption of 17alpha-hydroxypregnenolone [PMID 16054388]; 17alpha-hydroxyprogesterone [PMID 16054388]; 17beta-estradiol [PMID 8099587, 9783542, 11940569, 16054388, 17067289, 22792371 and 1 more]; 2-methoxy-17beta-estradiol [PMID 16397246]; androgen [PMID 16054388]; androst-5-ene-3,17-dione [PMID 16054388]; androst-5-ene-3beta,17beta-diol [PMID 16054388]; dehydroepiandrosterone [PMID 16054388]; estrone [PMID 8099587, 16054388]; retinoid [PMID 17510238]; testosterone [PMID 11940569, 16054388].
HSD17B2 controls production of 17beta-estradiol [PMID 8099587, 16054388]; 2-methoxyestrone [PMID 16397246]; androst-4-ene-3,17-dione [PMID 11940569, 16054388]; androst-5-ene-3beta,17beta-diol [PMID 16054388]; dehydroepiandrosterone [PMID 16054388]; estrone [PMID 8099587, 9783542, 11940569, 16054388, 17067289, 18855374 and 2 more].
HSD17B2 has its state changed by ADIPOQ [PMID 19081562, 21972996]; AKR1C3 [PMID 19010312, 20036328, 21972996]; BMP15 [PMID 21972996, 22366471]; BMP2 [PMID 21972996, 23313114]; CGA [PMID 19501113, 20378682, 21972996, 22451503]; CGB3 [PMID 8263139, 18191855, 19368227, 20130263, 21972996, 22429990 and 2 more]; CGB5 [PMID 8263139, 18191855, 19368227, 20130263, 21972996, 22429990 and 2 more]; CGB8 [PMID 8263139, 18191855, 19368227, 20130263, 21972996, 22429990 and 2 more]; COMT [PMID 15288375, 21972996]; CYP19A1 [PMID 9435150, 16024248, 16030167, 16054388, 16569475, 21259292 and 4 more]; CYP1A1 [PMID 21972996, 31374317]; CYP2C19 [PMID 9714305, 21972996]; ESR1 [PMID 16061840, 21972996]; ESRRA [PMID 20351196, 21972996]; FGF8 [PMID 21972996]; FGF9 [PMID 21972996, 22798350]; FSHB [PMID 8263139, 17028438, 18535249, 19081562, 19501113, 21972996 and 12 more]; GDF9 [PMID 21972996, 22366471]; HSD17B1 [PMID 16054388, 18855374, 21972996]; HSD17B12 [PMID 16166196, 17280614, 17641292, 21972996]; HSD17B4 [PMID 16054388, 21972996]; HSD17B7 [PMID 16054388, 21972996]; IGF1 [PMID 17656051, 19081562, 21239528, 21315524, 21972996, 22798350 and 2 more]; IGF2 [PMID 21972996, 24055520]; LHB [PMID 8263139, 19394185, 21972996, 23433069].
HSD17B2 has its state changed by NAMPT [PMID 21972996, 23315983]; PGR [PMID 16807381, 21795739]; PRL [PMID 2943108, 12650681, 21972996]; SULT1E1 [PMID 21972996]; TGFB1 [PMID 18635743, 21972996]; TNF [PMID 16030167, 21972996].
HSD17B2 is affected by 1-naphthyl isothiocyanate [PMID 27344345]; 17beta-estradiol [PMID 17404688, 20106945, 20660070, 21632981]; 2,2',4,4'-Tetrabromodiphenyl ether [PMID 31675489]; 2,3,7,8-tetrachlorodibenzodioxine [PMID 16054898, 17949056, 18796159, 19692669, 19770486, 20005886 and 10 more]; 2,4,6-tribromophenol [PMID 31675489]; 2,4-dibromophenyl 2,4,6-tribromophenyl ether [PMID 31675489]; 3,4-dichloroaniline [PMID 24172598]; 5-fluorouracil [PMID 16584549]; 8-Br-cAMP [PMID 18815356, 21273127]; Arsenic [PMID 25304211, 32525701]; Arsenic Trioxide [PMID 17547211]; Copper [PMID 20971185]; Lactic Acid [PMID 30851411]; N-nitrosodimethylamine [PMID 17072980, 17547211]; O-methyleugenol [PMID 32234424]; acetoacetyl-CoA; aflatoxin B1 [PMID 20106945, 27153756]; all-trans-retinoic acid [PMID 16249480]; antimony(0) [PMID 17547211]; benzo[a]pyrene [PMID 20106945, 27901495, 32234424, 32417428]; benzo[a]pyrene diol epoxide I [PMID 20382639]; bis(2-ethylhexyl) phthalate [PMID 31163220]; bisphenol A [PMID 21273127, 22285353, 25181051, 31675489, 33221593, 33258555]; boron molecular entity [PMID 30684454]; cadmium dichloride [PMID 25993096, 26472689].
HSD17B2 is affected by calcitriol [PMID 12040012, 16002434, 21592394]; copper(II) sulfate [PMID 19549813]; crocidolite asbestos [PMID 25351596]; cyclosporin A [PMID 20106945, 21632981, 25562108, 27989131]; decabromodiphenyl ether [PMID 31675489]; dienogest [PMID 23183084]; dioxygen [PMID 26516004]; dipotassium bis[mu-tartrato(4-)]diantimonate(2-) trihydrate [PMID 17547211]; diuron [PMID 24172598]; dydrogesterone [PMID 23183084]; hydrogen peroxide [PMID 20044591]; hydroquinone [PMID 31256213]; ketoconazole [PMID 12040012]; leflunomide [PMID 28988120]; medroxyprogesterone acetate [PMID 23183084]; paracetamol [PMID 15120968, 21420995, 22230336, 29067470, 32479839]; progesterone [PMID 17404688, 20660070, 23183084]; promegestone [PMID 16807381]; quercetin [PMID 21632981]; sodium arsenite [PMID 28589171, 29301061]; testosterone [PMID 21592394]; zoledronic acid [PMID 24714768].
HSD17B2 is in a complex with SP1; SP3.